Invertase 2 (SUC2, YIL162W, UniProt P00724); also called Beta-fructofuranosidase 2, Saccharase

Organism: Saccharomyces cerevisiae S288C
EC: 3.2.1.26
Location: Cytoplasmic
General function: Involved in hydrolase activity, hydrolyzing O-glycosyl compounds
Specific function: Hydrolysis of terminal non-reducing beta-D- fructofuranoside residues in beta-D-fructofuranosides

Reactions
sucrose-6-phosphate + water => D-Fructose + Beta-D-Glucose 6-phosphate
Sucrose + water => D-Fructose + Alpha-D-Glucose
sucrose-6-phosphate + water <=> D-Fructose + Glucose 6-phosphate

Pathways
Fructose Metabolism (PW002390); Starch and sucrose metabolism (PW002481); Galactose metabolism (ec00052); Starch and sucrose metabolism (ec00500)

Metabolites
Alpha-D-Glucose; D-Glucose; Beta-D-Glucose 6-phosphate; D-Fructose; water; Sucrose; Glucose 6-phosphate; sucrose-6-phosphate

Gene Ontology
Function: hydrolase activity, acting on glycosyl bonds; hydrolase activity, hydrolyzing O-glycosyl compounds; catalytic activity; hydrolase activity
Process: metabolic process; primary metabolic process; carbohydrate metabolic process

References
PMID 6300785, PMID 9169870, PMID 1888528, PMID 6341817, PMID 6396505, PMID 3537718, PMID 2113524, PMID 3284881, PMID 7039847, PMID 14562106